Collagen production, reduced
Key event 1558, AOP-Wiki

Level of organisation: Tissue
Upstream events: Histone deacetylase inhibition; Neural crest cell migration, reduced
Downstream events: Facial cartilage structures are reduced in size and morphologically distorted

Part of:
- Histone deacetylase inhibition leads to impeded craniofacial development (AOP 274, as key event)

How it works:
Post-migratory cranial NCCs differentiate to give rise to chondrocytes which secrete collagen in order to form the cartilage structures which form the precursors of bony facial features (Bhatt et al., 2013).

How it is measured or detected:
Collagen expression is considered a marker for NCC differentiation into chondrocytes (Bhatt et al., 2013) and can be assessed in vivo by fluorescent microscopy using fluorescent collagen reporter zebrafish lines (Hammond and Schulte-Merker, 2009).

References:
Bhatt, S., Diaz, R., Trainor, P. a, Wu, D.K., Kelley, M.W., Tam, P.L., et al. (2013), Cold Spring Harb Perspect Biol 5: 1–20.
Hammond, C.L., and Schulte-Merker, S. (2009), Development 136: 3991–4000.